Glycerophospholipid metabolism in Anaplasma phagocytophilum (strain HZ)

Class: Membrane lipid metabolism

Member: Glycerol-3-phosphate dehydrogenase [NAD(P)+], gene gpsA (APH_0198), UniProt Q2GLD0, EC 1.1.1.94
  dihydroxyacetone phosphate + NADH + H(+) => sn-glycerol 3-phosphate + NAD(+) [RHEA:11092]
  dihydroxyacetone phosphate + NADPH + H(+) => sn-glycerol 3-phosphate + NADP(+) [RHEA:11096]
  Location: Cytoplasm
  Evidence for the pathway: by sequence model
